EPHA3: innate immunity interactions
Curated in InnateDB. Organism: Homo sapiens.

Phosphorylation of EPHA3 by SRPK1 (phosphorylation reaction; SRPK1 as enzyme, EPHA3 as enzyme target). protein kinase assay, PMID 23602568